MNXR131278: monocyclic monoterpene ketone monooxygenase

Reaction: NADP(+) (MNXM5) + 3-isopropenyl-6-oxoheptanoate (MNXM6091) + H2O (WATER) = (1S,4R)-1-hydroxylimonen-2-one (MNXM733087) + O2 (MNXM735438) + NADPH (MNXM738702)
Mass and charge balanced.
EC numbers: 1.14.13.105 (monocyclic monoterpene ketone monooxygenase)

The same reaction in each source database:
- SABIO-RK 12385: H+ + NADPH + O2 + (1S,4R)-1-Hydroxy-2-oxolimonene = H2O + NADP+ + 3-Isopropenyl-6-oxoheptanoate
